H3C11 (Homo sapiens): relations recorded in Comparative Toxicogenomics Database

H3C11 is affected by 2-palmitoylglycerol [PMID 37199045]; Lactic Acid [PMID 30851411]; Mercury [PMID 16823088]; N,N,N',N'-tetrakis(2-pyridylmethyl)ethylenediamine [PMID 19013360]; acrolein [PMID 32699268]; all-trans-retinoic acid [PMID 7501971, 17185360, 17428788, 17761849, 17851529, 22879880 and 4 more]; alpha-pinene [PMID 32699268]; amiodarone [PMID 19774075]; benzo[a]pyrene [PMID 27901495]; bisphenol A [PMID 29275510]; cadmium atom [PMID 35301059]; cobalt dichloride [PMID 19320972]; folic acid [PMID 24657277]; methotrexate [PMID 24657277]; methylisothiazolinone [PMID 31629900]; ozone [PMID 32699268]; sodium arsenite [PMID 24516582]; testosterone [PMID 33359661]; volatile organic compound [PMID 32699268].